EC 2.5.1.29: geranylgeranyl diphosphate synthase (BRENDA) (part 2 of 8)
Reaction: (2E,6E)-farnesyl diphosphate + isopentenyl diphosphate = diphosphate + geranylgeranyl diphosphate
Application in Homo sapiens: medicine (women with 2 deletion alleles of GGPS1 -8188A ins/del (rs3840452) have significantly higher femoral neck bone marrow densitiy at baseline compared with those with one or no deletion allele. The response rate of women with 2 deletion alleles of GGPS1 -8188A ins/del (28.6%) is significantly lower than the rate of women with one or no deletion allele. Women with 2 deletion alleles of GGPS1 -8188A ins/del have 7fold higher risk of non-response to bisphosphonate therapy compared with women with other genotypes in GGPS1 -8188. Other polymorphisms in or GGPS1 are not associated with lumbar spine bone marrow density or femoral neck bon marrow density) [Choi 2010]; drug development (validation of GGDPS as a therapeutic target and assesses the advantages of targeting GGDPS relative to other enzymes involved in geranylgeranylation. Compounds that directly inhibit geranylgeranyl diphosphate synthesis may also display therapeutic efficacy in bone diseases, with potential to decrease side effects unrelated to the mechanism) [Wiemer 2011]; medicine (validation of GGDPS as a therapeutic target and assesses the advantages of targeting GGDPS relative to other enzymes involved in geranylgeranylation. Compounds that directly inhibit geranylgeranyl diphosphate synthesis may also display therapeutic efficacy in bone diseases, with potential to decrease side effects unrelated to the mechanism) [Wiemer 2011]; diagnostics (overexpression of geranylgeranyl diphosphate synthase correlates with poor prognosis of lung adenocarcinoma and contributes to metastasis through regulating epithelial-mesenchymal transition) [Wang 2018]; medicine (enzyme expression is significantly increased in lung adenocarcinoma tissues compared to that in adjacent normal tissues. Overexpression of geranylgeranyl diphosphate synthase is correlated with large tumours, high TNM stage, lymph node metastasis and poor prognosis in patients) [Wang 2018]; pharmacology (the enzyme is a valuable therapeutic target in oncology and more specifically for the treatment of multiple myeloma) [Lacbay 2018]
Names used in Homo sapiens: geranylgeranyl pyrophosphate synthase [Wiemer 2007, Kavanagh 2006, Han 2019]; GGPP synthase [Wiemer 2007]; GGPS [Kavanagh 2006, Miyagi 2007]; GGDPS [Wiemer 2008, Dudakovic 2008, Wiemer 2011, Wills 2015, Zhou 2014, Foust 2016]; geranylgeranyl diphosphate synthase [K-M Chen 2008]; GGPPS [K-M Chen 2008, Wang 2018, Lacbay 2018, Lisnyansky 2019]; GGSP1 [Choi 2010]; GGPPase [Ohya 2015]; HsGGPPS [Han 2019]

Protein in Saccharomyces cerevisiae: studied in [Chang 2006, Ukibe 2009]; BTS1 (Q12051) [Guo 2007, Cao 2008, Lo 2009]; type III enzyme [Noike 2009]; BTS1 (Q12051) (gene GGPPS) [Chang 2013]; BTS1 (Q12051) (gene erg20) [Ignea 2015]
Reaction and mechanism in Saccharomyces cerevisiae: (2E,6E)-farnesyl diphosphate + isopentenyl diphosphate = diphosphate + geranylgeranyl diphosphate (reaction mechanism and residues involved in substrate specificity and product chain lengt determination, overview) [Chang 2006]
Natural substrates and products in Saccharomyces cerevisiae: trans,trans-farnesyl diphosphate + isopentenyl diphosphate -> diphosphate + geranylgeranyl diphosphate [Chang 2006]; (2E,6E)-farnesyl diphosphate + isopentenyl diphosphate -> diphosphate + geranylgeranyl diphosphate [Chang 2013, Ignea 2015]
Substrates and products in Saccharomyces cerevisiae: trans,trans-farnesyl diphosphate + isopentenyl diphosphate -> diphosphate + geranylgeranyl diphosphate (product: product distribution of the wild-type and mutant enzymes, overview, mechanism of product chain length determination) [Chang 2006]; (E,E)-farnesyl diphosphate + isopentenyl diphosphate -> diphosphate + geranylgeranyl diphosphate [Lo 2009]; (E,E)-farnesyl diphosphate + isopentenyl diphosphate -> diphosphate + geranylgeranyl diphosphate (product: mutants L138A and H139A synthesize larger products) [Noike 2009]
Metals and ions in Saccharomyces cerevisiae: Mg2+ [Chang 2006]; Mg2+ (required) [Chang 2013]
Activators (+) in Saccharomyces cerevisiae: Triton X-100 (activating at 0.1%) [Chang 2006]
Inhibitors (-) in Saccharomyces cerevisiae: N-[methyl(4-phenylbutyl)]-3-aminopropyl-1-hydroxy-1,1-bisphosphonate (the bisphosphonate binds only to the GGPP product inhibitory site) [Cao 2008]
KM in Saccharomyces cerevisiae: kinetics of wild-type and mutant enzymes [Chang 2006]; 0.0004 mM for trans,trans-farnesyl diphosphate (pH 7.5, 25°C, recombinant mutant Y107A/F108A/H139A) [Chang 2006]; 0.0008 mM for isopentenyl diphosphate (pH 7.5, 25°C, recombinant wild-type enzyme) [Chang 2006]; 0.001 mM for trans,trans-farnesyl diphosphate (pH 7.5, 25°C, recombinant mutant Y107A/F108A/L135A/H139A) [Chang 2006]; 0.0011 mM for trans,trans-farnesyl diphosphate (pH 7.5, 25°C, recombinant mutant Y107A/H139A) [Chang 2006]; 0.0017 mM for trans,trans-farnesyl diphosphate (pH 7.5, 25°C, recombinant mutant Y107A) [Chang 2006]; 0.0021 mM for trans,trans-farnesyl diphosphate (pH 7.5, 25°C, recombinant mutant F108A) [Chang 2006]; 0.0025 mM for trans,trans-farnesyl diphosphate (pH 7.5, 25°C, recombinant mutant H139A) [Chang 2006]; 0.0026 mM for trans,trans-farnesyl diphosphate (pH 7.5, 25°C, recombinant mutant Y107A/F108A) [Chang 2006]; 0.0027 mM for isopentenyl diphosphate (pH 7.5, 25°C, recombinant mutant F108A) [Chang 2006]; 0.0027 mM for trans,trans-farnesyl diphosphate (pH 7.5, 25°C, recombinant mutant L135A/H139A) [Chang 2006]; 0.0032 mM for trans,trans-farnesyl diphosphate (pH 7.5, 25°C, recombinant wild-type enzyme) [Chang 2006]; 0.0033 mM for isopentenyl diphosphate (pH 7.5, 25°C, recombinant mutant Y107A/F108A) [Chang 2006]; 0.0047 mM for isopentenyl diphosphate (pH 7.5, 25°C, recombinant mutant Y107A) [Chang 2006]; 0.0051 mM for trans,trans-farnesyl diphosphate (pH 7.5, 25°C, recombinant mutant F108A/H139A) [Chang 2006]; 0.0051 mM for isopentenyl diphosphate (pH 7.5, 25°C, recombinant mutant H139A) [Chang 2006]; 0.017 mM for isopentenyl diphosphate (pH 7.5, 25°C, recombinant mutant L135A/H139A) [Chang 2006]; 0.051 mM for isopentenyl diphosphate (pH 7.5, 25°C, recombinant mutant Y107A/F108A/L135A/H139A) [Chang 2006]; 0.097 mM for isopentenyl diphosphate (pH 7.5, 25°C, recombinant mutant Y107A/F108A/H139A) [Chang 2006]; 0.136 mM for isopentenyl diphosphate (pH 7.5, 25°C, recombinant mutant F108A/H139A) [Chang 2006]; 0.267 mM for isopentenyl diphosphate (pH 7.5, 25°C, recombinant mutant Y107A/H139A) [Chang 2006]; 0.0003 mM for isopentenyl diphosphate (mutant E7G/L8G, pH 7.5, 25°C) [Lo 2009]; 0.0004 mM for isopentenyl diphosphate (mutant DELTA1-7, pH 7.5, 25°C) [Lo 2009]; 0.0004 mM for isopentenyl diphosphate (mutant E7G, pH 7.5, 25°C) [Lo 2009]; 0.0005 mM for isopentenyl diphosphate (mutant DELTA1-8, pH 7.5, 25°C) [Lo 2009]; 0.0005 mM for isopentenyl diphosphate (mutant L8G, pH 7.5, 25°C) [Lo 2009]
KM in Saccharomyces cerevisiae: 0.0006 mM for isopentenyl diphosphate (mutant DELTA1-6, pH 7.5, 25°C) [Lo 2009]; 0.0006 mM for isopentenyl diphosphate (mutant L8G/I9G, pH 7.5, 25°C) [Lo 2009]; 0.0007 mM for isopentenyl diphosphate (mutant I9G, pH 7.5, 25°C) [Lo 2009]; 0.0008 mM for isopentenyl diphosphate (wild-type, pH 7.5, 25°C) [Lo 2009]; 0.0014 mM for (E,E)-farnesyl diphosphate (mutant DELTA1-7, pH 7.5, 25°C) [Lo 2009]; 0.0014 mM for isopentenyl diphosphate (mutant DELTA1-9, pH 7.5, 25°C) [Lo 2009]; 0.0019 mM for (E,E)-farnesyl diphosphate (mutant DELTA1-9, pH 7.5, 25°C) [Lo 2009]; 0.0024 mM for (E,E)-farnesyl diphosphate (mutant L8G, pH 7.5, 25°C) [Lo 2009]; 0.0026 mM for (E,E)-farnesyl diphosphate (mutant DELTA1-8, pH 7.5, 25°C) [Lo 2009]; 0.0028 mM for (E,E)-farnesyl diphosphate (mutant E7G/L8G, pH 7.5, 25°C) [Lo 2009]; 0.0031 mM for (E,E)-farnesyl diphosphate (mutant L8G/I9G, pH 7.5, 25°C) [Lo 2009]; 0.0032 mM for (E,E)-farnesyl diphosphate (wild-type, pH 7.5, 25°C) [Lo 2009]; 0.0036 mM for (E,E)-farnesyl diphosphate (mutant I9G, pH 7.5, 25°C) [Lo 2009]; 0.0043 mM for (E,E)-farnesyl diphosphate (mutant DELTA1-6, pH 7.5, 25°C) [Lo 2009]; 0.0044 mM for (E,E)-farnesyl diphosphate (mutant E7G, pH 7.5, 25°C) [Lo 2009]; 0.00061 mM for (2E,6E)-farnesyl diphosphate (mutant N101A/Y105A, pH 7.5, 25°C) [Chang 2013]; 0.00061 mM for isopentenyl diphosphate (mutant N101A/Y105A, pH 7.5, 25°C) [Chang 2013]; 0.0017 mM for isopentenyl diphosphate (wild-type enzyme, pH 7.5, 25°C) [Chang 2013]; 0.0025 mM for (2E,6E)-farnesyl diphosphate (mutant H139A, pH 7.5, 25°C) [Chang 2013]; 0.0025 mM for isopentenyl diphosphate (mutant M111A, pH 7.5, 25°C) [Chang 2013]; 0.0026 mM for isopentenyl diphosphate (mutant Y105A, pH 7.5, 25°C) [Chang 2013]; 0.0037 mM for (2E,6E)-farnesyl diphosphate (wild-type enzyme, pH 7.5, 25°C) [Chang 2013]; 0.0037 mM for (2E,6E)-farnesyl diphosphate (mutant M111A, pH 7.5, 25°C) [Chang 2013]; 0.0045 mM for isopentenyl diphosphate (mutant R140A, pH 7.5, 25°C) [Chang 2013]; 0.0051 mM for isopentenyl diphosphate (mutant H139A, pH 7.5, 25°C) [Chang 2013]; 0.0055 mM for (2E,6E)-farnesyl diphosphate (mutant N104A, pH 7.5, 25°C) [Chang 2013]; 0.0055 mM for isopentenyl diphosphate (mutant N104A, pH 7.5, 25°C) [Chang 2013]; 0.0063 mM for (2E,6E)-farnesyl diphosphate (mutant N101A, pH 7.5, 25°C) [Chang 2013]; 0.0066 mM for isopentenyl diphosphate (mutant M111E, pH 7.5, 25°C) [Chang 2013]; 0.0077 mM for (2E,6E)-farnesyl diphosphate (mutant Y105A, pH 7.5, 25°C) [Chang 2013]
KM in Saccharomyces cerevisiae: 0.0081 mM for isopentenyl diphosphate (mutant N104A/Y105A, pH 7.5, 25°C) [Chang 2013]; 0.0089 mM for (2E,6E)-farnesyl diphosphate (mutant R140A, pH 7.5, 25°C) [Chang 2013]; 0.009 mM for (2E,6E)-farnesyl diphosphate (mutant M111E, pH 7.5, 25°C) [Chang 2013]; 0.0113 mM for isopentenyl diphosphate (mutant M111F, pH 7.5, 25°C) [Chang 2013]; 0.0146 mM for (2E,6E)-farnesyl diphosphate (mutant M111F, pH 7.5, 25°C) [Chang 2013]; 0.0153 mM for (2E,6E)-farnesyl diphosphate (mutant N101A/N104A, pH 7.5, 25°C) [Chang 2013]; 0.0292 mM for isopentenyl diphosphate (mutant N101A/N104A, pH 7.5, 25°C) [Chang 2013]; 0.0467 mM for (2E,6E)-farnesyl diphosphate (mutant N104A/Y105A, pH 7.5, 25°C) [Chang 2013]; 0.048 mM for isopentenyl diphosphate (mutant N101A, pH 7.5, 25°C) [Chang 2013]
kcat in Saccharomyces cerevisiae: 1.6 s-1 for trans,trans-farnesyl diphosphate (pH 7.5, 25°C, recombinant mutant F108A/H139A) [Chang 2006]; 2.5 s-1 for trans,trans-farnesyl diphosphate (pH 7.5, 25°C, recombinant wild-type enzyme) [Chang 2006]; 2.5 s-1 for trans,trans-farnesyl diphosphate (pH 7.5, 25°C, recombinant mutant Y107A/F108A/H139A) [Chang 2006]; 3.9 s-1 for trans,trans-farnesyl diphosphate (pH 7.5, 25°C, recombinant mutant Y107A/H139A) [Chang 2006]; 4.2 s-1 for trans,trans-farnesyl diphosphate (pH 7.5, 25°C, recombinant mutant H139A) [Chang 2006]; 4.7 s-1 for trans,trans-farnesyl diphosphate (pH 7.5, 25°C, recombinant mutant F108A) [Chang 2006]; 4.9 s-1 for trans,trans-farnesyl diphosphate (pH 7.5, 25°C, recombinant mutant Y107A/F108A) [Chang 2006]; 5.6 s-1 for trans,trans-farnesyl diphosphate (pH 7.5, 25°C, recombinant mutant Y107A) [Chang 2006]; 6.4 s-1 for trans,trans-farnesyl diphosphate (pH 7.5, 25°C, recombinant mutant L135A/H139A) [Chang 2006]; 8.4 s-1 for trans,trans-farnesyl diphosphate (pH 7.5, 25°C, recombinant mutant Y107A/F108A/L135A/H139A) [Chang 2006]; 0.000042 s-1 for (E,E)-farnesyl diphosphate (mutant DELTA1-9, pH 7.5, 25°C) [Lo 2009]; 0.000066 s-1 for (E,E)-farnesyl diphosphate (mutant DELTA1-8, pH 7.5, 25°C) [Lo 2009]; 0.000072 s-1 for (E,E)-farnesyl diphosphate (mutant L8G/I9G, pH 7.5, 25°C) [Lo 2009]; 0.00015 s-1 for (E,E)-farnesyl diphosphate (mutant E7G/L8G, pH 7.5, 25°C) [Lo 2009]; 0.00062 s-1 for (E,E)-farnesyl diphosphate (mutant I9G, pH 7.5, 25°C) [Lo 2009]; 0.0051 s-1 for (E,E)-farnesyl diphosphate (mutant L8G, pH 7.5, 25°C) [Lo 2009]; 0.0073 s-1 for (E,E)-farnesyl diphosphate (mutant DELTA1-7, pH 7.5, 25°C) [Lo 2009]; 0.018 s-1 for (E,E)-farnesyl diphosphate (mutant DELTA1-6, pH 7.5, 25°C) [Lo 2009]; 0.021 s-1 for (E,E)-farnesyl diphosphate (mutant E7G, pH 7.5, 25°C) [Lo 2009]; 0.025 s-1 for (E,E)-farnesyl diphosphate (wild-type, pH 7.5, 25°C) [Lo 2009]; 0.00013 s-1 for (2E,6E)-farnesyl diphosphate (mutant N101A/Y105A, pH 7.5, 25°C) [Chang 2013]; 0.00013 s-1 for isopentenyl diphosphate (mutant N101A/Y105A, pH 7.5, 25°C) [Chang 2013]; 0.0002 s-1 for (2E,6E)-farnesyl diphosphate (mutant N101A/N104A, pH 7.5, 25°C) [Chang 2013]; 0.0002 s-1 for isopentenyl diphosphate (mutant N101A/N104A, pH 7.5, 25°C) [Chang 2013]; 0.017 s-1 for (2E,6E)-farnesyl diphosphate (mutant N104A/Y105A, pH 7.5, 25°C) [Chang 2013]; 0.017 s-1 for isopentenyl diphosphate (mutant N104A/Y105A, pH 7.5, 25°C) [Chang 2013]; 0.02 s-1 for (2E,6E)-farnesyl diphosphate (mutant M111E, pH 7.5, 25°C) [Chang 2013]
kcat in Saccharomyces cerevisiae: 0.02 s-1 for isopentenyl diphosphate (mutant M111E, pH 7.5, 25°C) [Chang 2013]; 0.036 s-1 for (2E,6E)-farnesyl diphosphate (mutant M111F, pH 7.5, 25°C) [Chang 2013]; 0.036 s-1 for isopentenyl diphosphate (mutant M111F, pH 7.5, 25°C) [Chang 2013]; 0.037 s-1 for (2E,6E)-farnesyl diphosphate (wild-type enzyme, pH 7.5, 25°C) [Chang 2013]; 0.037 s-1 for isopentenyl diphosphate (wild-type enzyme, pH 7.5, 25°C) [Chang 2013]; 0.038 s-1 for (2E,6E)-farnesyl diphosphate (mutant R140A, pH 7.5, 25°C) [Chang 2013]; 0.038 s-1 for isopentenyl diphosphate (mutant R140A, pH 7.5, 25°C) [Chang 2013]; 0.04 s-1 for (2E,6E)-farnesyl diphosphate (mutant M111A, pH 7.5, 25°C) [Chang 2013]; 0.04 s-1 for isopentenyl diphosphate (mutant M111A, pH 7.5, 25°C) [Chang 2013]; 0.042 s-1 for (2E,6E)-farnesyl diphosphate (mutant H139A, pH 7.5, 25°C) [Chang 2013]; 0.042 s-1 for isopentenyl diphosphate (mutant H139A, pH 7.5, 25°C) [Chang 2013]; 0.06 s-1 for (2E,6E)-farnesyl diphosphate (mutant Y105A, pH 7.5, 25°C) [Chang 2013]; 0.06 s-1 for isopentenyl diphosphate (mutant Y105A, pH 7.5, 25°C) [Chang 2013]; 0.067 s-1 for (2E,6E)-farnesyl diphosphate (mutant N101A, pH 7.5, 25°C) [Chang 2013]; 0.067 s-1 for isopentenyl diphosphate (mutant N101A, pH 7.5, 25°C) [Chang 2013]; 0.11 s-1 for (2E,6E)-farnesyl diphosphate (mutant N104A, pH 7.5, 25°C) [Chang 2013]; 0.11 s-1 for isopentenyl diphosphate (mutant N104A, pH 7.5, 25°C) [Chang 2013]
Function in Saccharomyces cerevisiae: malfunction (yeast geranylgeranyl diphosphate synthase becomes an inactive monomer when the first N-terminal helix involved in dimerization is deleted) [Chang 2013]; malfunction (inefficient substrate channeling between Erg20p and Bts1p results in farnesyl diphosphate accumulation, which in turn leads to feedback inhibition or precursor drain through competing reactions (sterol biosynthesis, dephosphorylation, or other)) [Ignea 2015]; metabolism (biosynthesis of sclareol from geranylgeranyl diphosphate, overview) [Ignea 2015]; enzyme structure homology modelling and structure comparisons, overview [Ignea 2015]; physiological function (GGPP synthase catalyzes all three isopentenyl diphosphate additions to dimethylally diphosphate, carrying out in the same active site the reactions catalyzed by both Erg20p (farnesyl diphosphate synthase, EC 2.5.1.10) and Bts1p (geranylgeranyl diphosphate synthase, EC 2.5.1.29)) [Ignea 2015]
Variants in Saccharomyces cerevisiae: F108A (site-directed mutagenesis, mutant activity, substrate specificity, and product distribution compared to the wild-type enzyme) [Chang 2006]; F108A/H139A (site-directed mutagenesis, mutant activity, substrate specificity, and product distribution compared to the wild-type enzyme) [Chang 2006]; H139A (site-directed mutagenesis, mutant activity, substrate specificity, and product distribution compared to the wild-type enzyme) [Chang 2006]; L135A/H139A (site-directed mutagenesis, mutant activity, substrate specificity, and product distribution compared to the wild-type enzyme) [Chang 2006]; deletion of the first 9 or 17 amino acids caused the dissociation of dimer into monomer, the DELTA1-17 mutant shows abolished enzyme activity [Chang 2006]; S71Y (site-directed mutagenesis, mutant activity, substrate specificity, and product distribution compared to the wild-type enzyme) [Chang 2006]; Y107A (site-directed mutagenesis, mutant activity, substrate specificity, and product distribution compared to the wild-type enzyme) [Chang 2006]; Y107A/F108A (site-directed mutagenesis, mutant activity, substrate specificity, and product distribution compared to the wild-type enzyme) [Chang 2006]; Y107A/F108A//L135A/H139A (site-directed mutagenesis, mutant activity, substrate specificity, and product distribution compared to the wild-type enzyme) [Chang 2006]; Y107A/F108A/H139A (site-directed mutagenesis, mutant activity, substrate specificity, and product distribution compared to the wild-type enzyme) [Chang 2006]; Y107A/H139A (site-directed mutagenesis, mutant activity, substrate specificity, and product distribution compared to the wild-type enzyme) [Chang 2006]; DELTA 1-17 (complete loss of activity, monomer) [Lo 2009]; DELTA1-6 (72% of wild-type activity. Dimer formation) [Lo 2009]; DELTA1-7 (29% of wild-type activity. Dimer and monomer formation) [Lo 2009]; Delta1-8 (0.3% of wild-type activity. Monomer formation) [Lo 2009]; DELTA1-9 (0.2% of wild-type activity. Monomer formation) [Lo 2009]; E7G (84% of wild-type activity. Dimer and monomer formation) [Lo 2009]; E7G/L8G (0.6% of wild-type activity) [Lo 2009]; I9G (2.5% of wild-type activity) [Lo 2009]; L8G (20% of wild-type activity. Dimer formation) [Lo 2009]; L8G/I9G (0.3% of wild-type activity. Monomer formation) [Lo 2009]; H139A (mutation upstream from the G(Q/E) motif. Mutant forms larger condensation products than wild-type. With farnesyl diphosphate as allylic substrate, mutant produces large amounts of a C30 product) [Noike 2009]
Variants in Saccharomyces cerevisiae: L138A (mutation upstream from the G(Q/E) motif. Mutant forms larger condensation products than wild-type. With farnesyl diphosphate as allylic substrate, mutant produces large amounts of a C25 product) [Noike 2009]; R140A (no enzymic activity) [Noike 2009]; H139A (site-directed mutagenesis, the dimeric mutant shows altered kinetics compared to the wild-type enzyme) [Chang 2013]; H139A/R140A (site-directed mutagenesis, inactive monomeric mutant) [Chang 2013]; M111A (site-directed mutagenesis, the dimeric mutant shows altered kinetics compared to the wild-type enzyme) [Chang 2013]; M111E (site-directed mutagenesis, the dimeric/monomeric mutant shows altered kinetics compared to the wild-type enzyme) [Chang 2013]; M111F (site-directed mutagenesis, the dimeric mutant shows altered kinetics compared to the wild-type enzyme) [Chang 2013]; N101A (site-directed mutagenesis, the dimeric mutant shows altered kinetics compared to the wild-type enzyme) [Chang 2013]; N101A/N104A (site-directed mutagenesis, the dimeric mutant shows reduced kcat compared to the wild-type) [Chang 2013]; N101A/N104A/Y105A (site-directed mutagenesis, inactive dimeric mutant) [Chang 2013]; N101A/Y105A (site-directed mutagenesis, the dimeric mutant shows reduced kcat compared to the wild-type) [Chang 2013]; N104A (site-directed mutagenesis, the dimeric mutant shows altered kinetics compared to the wild-type enzyme) [Chang 2013]; N104A/Y105A (site-directed mutagenesis, the dimeric mutant shows slightly reduced activity compared to the wild-type) [Chang 2013]; R140A (site-directed mutagenesis, the dimeric mutant shows altered kinetics compared to the wild-type enzyme) [Chang 2013]; Y105A (site-directed mutagenesis, the dimeric mutant shows altered kinetics compared to the wild-type enzyme) [Chang 2013]; F96C (site-directed mutagenesis, the mutant shows increased sclareol biosynthesis compared to the wild-type) [Ignea 2015]; F96S (site-directed mutagenesis, the mutant shows increased sclareol biosynthesis compared to the wild-type) [Ignea 2015]; efficient diterpene production in yeast by engineering farnesyl diphosphate synthase Erg20p, EC 2.5.1.10, into a geranylgeranyl diphosphate synthase, overview. Several Erg20p mutants support sclareol yield significantly higher than the yield obtained by overexpression of Cistus creticus GGPPS. A single chromosomally integrated copy of the ERG20(F96C) mutant gene is significantly more efficient than overexpression of a heterologous fungal GGPP synthase in redirecting precursor fluxes towards the diterpene branch [Ignea 2015]
Variants in Saccharomyces cerevisiae: Y95A (site-directed mutagenesis, the mutant shows increased sclareol biosynthesis compared to the wild-type) [Ignea 2015]; Y95C/F96H (site-directed mutagenesis, the mutant shows increased sclareol biosynthesis compared to the wild-type) [Ignea 2015]; Y95L/F96I (site-directed mutagenesis, the mutant shows increased sclareol biosynthesis compared to the wild-type) [Ignea 2015]; Y95S/F96H (site-directed mutagenesis, the mutant shows increased sclareol biosynthesis compared to the wild-type) [Ignea 2015]
Subunits in Saccharomyces cerevisiae: the enzyme structure is composed entirely of 15 alpha-helices joined by connecting loops and is arranged with alpha-helices around a large central cavity, the N-terminal 17 amino acids, 9-amino acid helix A and the following loop, of this GGPPs protrude from the helix core into the other subunit and contribute to the tight dimer formation, in each subunit, an elongated hydrophobic crevice surrounded by D, F, G, H, and I alpha-helices contains twoDDXXDmotifs at the top for substrate binding with one Mg2+ coordinated by Asp75, Asp79, and four water molecules. It is sealed at the bottom with three large residues of Tyr107, Phe108, and His139 [Chang 2006]; dimer (dimerization is required for GGPPS activity, resdieus N101 and Y105 form H-bonds with H139 and R140 in the other subunit, and the H-bonds, mainly through N101 for maintaining substrate binding stability and the hydrophobic interaction of M111 in dimer interface, are essential for activity of yeast GGPPS) [Chang 2013]
Molecular weight in Saccharomyces cerevisiae: 44790 Da (recombinant mutant H139A/R140A, gel filtration) [Chang 2013]; 47820 Da (recombinant monomeric mutant M111E, gel filtration) [Chang 2013]; 72070 Da (recombinant mutant N101A/Y105A, gel filtration) [Chang 2013]; 74740 Da (recombinant mutant Y105A, gel filtration) [Chang 2013]; 75950 Da (recombinant mutant N101A, gel filtration) [Chang 2013]; 76730 Da (recombinant mutant N104A/Y105A, gel filtration) [Chang 2013]; 76990 Da (recombinant mutant R140A, gel filtration) [Chang 2013]; 78690 Da (recombinant mutant H139A, gel filtration) [Chang 2013]; 80350 Da (recombinant mutant N104A, gel filtration) [Chang 2013]; 82300 Da (recombinant wild-type enzyme, gel filtration) [Chang 2013]; 83880 Da (recombinant mutant N101A/N104A/Y105A, gel filtration) [Chang 2013]; 84980 Da (recombinant mutant N101A/N104A, gel filtration) [Chang 2013]; 85920 Da (recombinant dimeric mutant M111E, gel filtration) [Chang 2013]; 88080 Da (recombinant mutant M111F, gel filtration) [Chang 2013]; 92340 Da (recombinant mutant M111A, gel filtration) [Chang 2013]
pH optimum in Saccharomyces cerevisiae: 7.5 (assay at) [Chang 2006, Chang 2013]
Temperature optimum in Saccharomyces cerevisiae: 25 °C (assay at) [Chang 2006, Chang 2013]
Crystal structure in Saccharomyces cerevisiae: native and selenomethionine-labeled enzymes, hanging drop vapour diffusion method, mixing of 0.002 ml of the GGPP solution with 1012 mg/ml protein in 25 mM Tris-HCl, pH 7.5, 150 mM NaCl, and 0.1% Triton X-100 with 0.002 ml of the mother liquor containing 0.08 M CH3COONa, 0.145 M (NH4)2SO4, 13% polyethylene glycol 4000, 7-9% glycerol, and 7-9% 1,2-propanediol, and equilibrating with 0.5 ml of the mother liquor, 7 days room temperature, X-ray diffraction structure determination and analysis at 1.98 A resolution [Chang 2006]; structures of enzyme-inhibitor complexes with isopentenyl diphosphate, geranyl diphosphate, farnesyl diphosphate, geranylgeranyl diphosphate, zoledronate, minodronate, BPH-629, BPH-364, and BPH-675 [Guo 2007]; hanging drop method, X-ray crystallographic structures of the N-[methyl(4-phenylbutyl)]-3-aminopropyl-1-hydroxy-1,1-bisphosphonate, bound to geranylgeranyl diphosphate synthase [Cao 2008]; the 3D structure of GGPPS reveals an unique positioning of the N-terminal helix A, which protrudes into the other subunit and stabilizes dimerization, although it is far from the main dimer interface. The replacement of residues L8 and I9 at this helix with Gly is sufficient to disrupt the dimer into a monomer, leading to at least 1000fold reduction in activity [Lo 2009]
Cloning in Saccharomyces cerevisiae: expression of wild-type and mutant enzymes in Escheichia coli strain BL21(DE3) [Chang 2006]; gene GGPPS, recombinant expression of His-tagged wild-type and mutant enzymes in Escherichia coli strain JM109 [Chang 2013]; gene erg20 mutants, recombinant expression of N-terminally myc-tagged enzyme, coexpression of the enzyme fused to Cistus creticus 8-hydroxycopalyl diphosphate synthase, CcCLS in Saccharomyces cerevisiae strain AM205 [Ignea 2015]; overexpression of geranylgeranyl pyrophosphate synthase from Saccharomyces cerevisiae (the BTS1 gene product) increases the intracellular beta-carotene levels due to the accelerated conversion of farnesyl pyrophosphate to geranylgeranyl diphosphate. Expression of BTS1 in Sacharomyces cerevisiae under the control of a strong and constitutive ADH1 promoter, leads to a 22fold increase in beta-carotene production [Ukibe 2009]
Purification in Saccharomyces cerevisiae: recombinant His-tagged wild-type and mutant enzymes by nickel affinity chromatography from Escherichia coli strain JM109, removal of the tag by cleavage with Factor Xa [Chang 2013]
Names used in Saccharomyces cerevisiae: short-chain type-III GGPP [Chang 2006]; type-III geranylgeranyl pyrophosphate synthase [Chang 2006]; GGPPS [Guo 2007, Chang 2013, Ignea 2015]; GGPP synthase [Ignea 2015, Ukibe 2009]; BTS1 [Ukibe 2009]; geranylgeranyl pyrophosphate synthase [Ukibe 2009]

References:
[Wiemer 2007] Wiemer, A.J.; Tong, H.; Swanson, K.M.; Hohl, R.J. Digeranyl bisphosphonate inhibits geranylgeranyl pyrophosphate synthase (2007), Biochem. Biophys. Res. Commun., 353, 921-925.
[Chang 2006] Chang, T.H.; Guo, R.T.; Ko, T.P.; Wang, A.H.; Liang, P.H. Crystal structure of type-III geranylgeranyl pyrophosphate synthase from Saccharomyces cerevisiae and the mechanism of product chain length determination (2006), J. Biol. Chem., 281, 14991-15000.
[Kavanagh 2006] Kavanagh, K.L.; Dunford, J.E.; Bunkoczi, G.; Russell, R.G.; Oppermann, U. The crystal structure of human geranylgeranyl pyrophosphate synthase reveals a novel hexameric arrangement and inhibitory product binding (2006), J. Biol. Chem., 281, 22004-22012.
[Guo 2007] Guo, R.T.; Cao, R.; Liang, P.H.; Ko, T.P.; Chang, T.H.; Hudock, M.P.; Jeng, W.Y.; Chen, C.K.; Zhang, Y.; Song, Y.; Kuo, C.J.; Yin, F.; Oldfield, E.; Wang, A.H. Bisphosphonates target multiple sites in both cis- and trans-prenyltransferases (2007), Proc. Natl. Acad. Sci. USA, 104, 10022-10027.
[Wiemer 2008] Wiemer, A.J.; Yu, J.S.; Lamb, K.M.; Hohl, R.J.; Wiemer, D.F. Mono- and dialkyl isoprenoid bisphosphonates as geranylgeranyl diphosphate synthase inhibitors (2008), Bioorg. Med. Chem., 16, 390-399.
[Miyagi 2007] Miyagi, Y.; Matsumura, Y.; Sagami, H. Human geranylgeranyl diphosphate synthase is an octamer in solution (2007), J. Biochem., 142, 377-381.
[K-M Chen 2008] K-M Chen, C.; Hudock, M.P.; Zhang, Y.; Guo, R.T.; Cao, R.; No, J.H.; Liang, P.H.; Ko, T.P.; Chang, T.H.; Chang, S.C.; Song, Y.; Axelson, J.; Kumar, A.; Wang, A.H.; Oldfield, E. Inhibition of geranylgeranyl diphosphate synthase by bisphosphonates: a crystallographic and computational investigation (2008), J. Med. Chem., 51, 5594-5607.
[Dudakovic 2008] Dudakovic, A.; Wiemer, A.J.; Lamb, K.M.; Vonnahme, L.A.; Dietz, S.E.; Hohl, R.J. Inhibition of geranylgeranyl diphosphate synthase induces apoptosis through multiple mechanisms and displays synergy with inhibition of other isoprenoid biosynthetic enzymes (2008), J. Pharmacol. Exp. Ther., 324, 1028-1036.
[Cao 2008] Cao, R.; Chen, C.K.; Guo, R.T.; Wang, A.H.; Oldfield, E. Structures of a potent phenylalkyl bisphosphonate inhibitor bound to farnesyl and geranylgeranyl diphosphate synthases (2008), Proteins, 73, 431-439.
[Lo 2009] Lo, C.H.; Chang, Y.H.; Wright, J.D.; Chen, S.H.; Kan, D.; Lim, C.; Liang, P.H. Combined experimental and theoretical study of long-range interactions modulating dimerization and activity of yeast geranylgeranyl diphosphate synthase (2009), J. Am. Chem. Soc., 131, 4051-4062.
[Noike 2009] Noike, M.; Katagiri, T.; Nakayama, T.; Nishino, T.; Hemmi, H. Effect of mutagenesis at the region upstream from the G(Q/E) motif of three types of geranylgeranyl diphosphate synthase on product chain-length (2009), J. Biosci. Bioeng., 107, 235-239.
[Choi 2010] Choi, H.J.; Choi, J.Y.; Cho, S.W.; Kang, D.; Han, K.O.; Kim, S.W.; Kim, S.Y.; Chung, Y.S.; Shin, C.S. Genetic polymorphism of geranylgeranyl diphosphate synthase (GGSP1) predicts bone density response to bisphosphonate therapy in Korean women (2010), Yonsei Med. J., 51, 231-238.
[Wiemer 2011] Wiemer, A.J.; Wiemer, D.F.; Hohl, R.J. Geranylgeranyl diphosphate synthase: an emerging therapeutic target (2011), Clin. Pharmacol. Ther., 90, 804-812.
[Wills 2015] Wills, V.S.; Allen, C.; Holstein, S.A.; Wiemer, D.F. Potent triazole bisphosphonate inhibitor of geranylgeranyl diphosphate synthase (2015), ACS Med. Chem. Lett., 6, 1195-1198.
[Chang 2013] Chang, C.K.; Teng, K.H.; Lin, S.W.; Chang, T.H.; Liang, P.H. Control activity of yeast geranylgeranyl diphosphate synthase from dimer interface through H-bonds and hydrophobic interaction (2013), Biochemistry, 52, 2783-2792.
[Zhou 2014] Zhou, X.; Ferree, S.D.; Wills, V.S.; Born, E.J.; Tong, H.; Wiemer, D.F.; Holstein, S.A. Geranyl and neryl triazole bisphosphonates as inhibitors of geranylgeranyl diphosphate synthase (2014), Bioorg. Med. Chem., 22, 2791-2798.
[Foust 2016] Foust, B.J.; Allen, C.; Holstein, S.A.; Wiemer, D.F. A new motif for inhibitors of geranylgeranyl diphosphate synthase (2016), Bioorg. Med. Chem., 24, 3734-3741.
[Ohya 2015] Ohya, N.; Ichijo, T.; Sato, H.; Nakamura, T.; Yokota, S.; Sagami, H.; Nagaki, M. Specificity of geranylgeranyl diphosphate synthase for homoallylic substrate analogs (2015), J. Mol. Catal. B, 120, 179-182.
[Ignea 2015] Ignea, C.; Trikka, F.A.; Nikolaidis, A.K.; Georgantea, P.; Ioannou, E.; Loupassaki, S.; Kefalas, P.; Kanellis, A.K.; Roussis, V.; Makris, A.M.; Kampranis, S.C. Efficient diterpene production in yeast by engineering Erg20p into a geranylgeranyl diphosphate synthase (2015), Metab. Eng., 27, 65-75.
[Ukibe 2009] Ukibe, K.; Hashida, K.; Yoshida, N.; Takagi, H. Metabolic engineering of Saccharomyces cerevisiae for astaxanthin production and oxidative stress tolerance (2009), Appl. Environ. Microbiol., 75, 7205-7211 .
[Wang 2018] Wang, X.; Xu, W.; Zhan, P.; Xu, T.; Jin, J.; Miu, Y.; Zhou, Z.; Zhu, Q.; Wan, B.; Xi, G.; Ye, L.; Liu, Y.; Gao, J.; Li, H.; Lv, T.; Song, Y. Overexpression of geranylgeranyl diphosphate synthase contributes to tumour metastasis and correlates with poor prognosis of lung adenocarcinoma (2018), J. Cell. Mol. Med., 22, 2177-2189 .
[Lacbay 2018] Lacbay, C.M.; Waller, D.D.; Park, J.; Gomez Palou, M.; Vincent, F.; Huang, X.F.; Ta, V.; Berghuis, A.M.; Sebag, M.; Tsantrizos, Y.S. Unraveling the prenylation-cancer paradox in multiple myeloma with novel geranylgeranyl pyrophosphate synthase (GGPPS) inhibitors (2018), J. Med. Chem., 61, 6904-6917 .
[Han 2019] Han, S.; Li, X.; Xia, Y.; Yu, Z.; Cai, N.; Malwal, S.R.; Han, X.; Oldfield, E.; Zhang, Y. Farnesyl pyrophosphate synthase as a target for drug development discovery of natural-product-derived inhibitors and their activity in pancreatic cancer cells (2019), J. Med. Chem., 62, 10867-10896 .
[Lisnyansky 2019] Lisnyansky, M.; Yariv, E.; Segal, O.; Marom, M.; Loewenstein, A.; Ben-Tal, N.; Giladi, M.; Haitin, Y. Metal coordination is crucial for geranylgeranyl diphosphate synthase-bisphosphonate interactions a crystallographic and computational analysis (2019), Mol. Pharmacol., 96, 580-588 .